Arabidopsis thaliana: enzymatic reactions outside pathways, EC 7.1

Source: AraCyc

Reactions:
- an electron-transfer quinol + an oxidized c-type cytochrome + H+ => an electron-transfer quinone + a reduced c-type cytochrome + H+ (EC 7.1.1.8; RXN-15816)
   enzyme: quinol--cytochrome-c reductase, encoded by AT2G18190, AT3G28520, AT3G27240, AT2G18193, AT2G46620, AT5G13430, AT3G28610, AT3G50930, AT5G57480, AT3G28540, AT5G17740, AT5G40000, AT3G28580, AT3G28600, AT4G05340, AT4G05380, AT5G17750, AT3G50940, AT4G25835, AT3G28510, AT5G40010, AT3G52730, AT5G40810, AT1G43910, AT3G28570, AT5G17760, AT3G29800, AT5G17730, AT4G30250
   enzyme: cytochrome b, encoded by AT2G07727; evidence: PMID 11870776. Note: The presence of this protein in Complex III has been confirmed. The gene assignment remains nebulous and is based upon sequence similarities with other similar proteins.
   enzyme: ubiquinol-cytochrome-c reductase, encoded by ATMG00220
